(E,E,E,E,E,E,E,Z,Z) Decaprenyl diphosphate (cpd29704) in ModelSEED biochemistry

formula C50H82O7P2, charge -2

BiGG decdp_tb

Formed in:
- H+ + 7 Isopentenyldiphosphate + Farnesyldiphosphate <=> 7 PPi + (E,E,E,E,E,E,E,Z,Z) Decaprenyl diphosphate (rxn39069)
Consumed in:
- Isopentenyldiphosphate + (E,E,E,E,E,E,E,Z,Z) Decaprenyl diphosphate <=> PPi + H+ + Bactoprenyl diphosphate (rxn30323)